# GlmR - Shewanellaceae

Organism: Shewanellaceae
Source: RegPrecise 3
Regulator type: Transcription factor
Regulation mode: repressor
Genomes: Shewanella sp MR-4 (2 genes); Shewanella sp MR-7 (2 genes); Shewanella sp ANA-3 (2 genes); Shewanella oneidensis MR-1 (2 genes); Shewanella piezotolerans WP3 (2 genes); Shewanella denitrificans OS217 (2 genes); Shewanella frigidimarina NCIMB 400 (2 genes); Shewanella putrefaciens CN-32 (2 genes); Shewanella loihica PV-4 (2 genes); Shewanella baltica OS155 (2 genes); Shewanella amazonensis SB2B (2 genes); Shewanella sp W3-18-1 (2 genes); Shewanella woodyi ATCC 51908 (2 genes); Shewanella pealeana ATCC 700345 (2 genes); Shewanella sediminis HAW-EB3 (2 genes); Shewanella halifaxensis HAW-EB4 (2 genes)
Most common sites: AACTTTCGAATCGAAAGTT, ATCTTTCGAAACGAAACTT, ATCTTTCGAATCGAAACTT, ACCTTTCGAATCGAAAGTT, ATCTTTCGCTTCGAAACTT, ATCTTTCGTTTCGAAACTT

Regulated gene orthologs, most conserved first:
- glmR (Transcriptional regulator of glmS gene, DeoR family): 16 of 16 genomes (Shewmr4_3921, Shewmr7_4013, Shewana3_4126, SO_4742, swp_5149, Sden_3744, Sfri_4041, Sputcn32_3952, Shew_3840, Sbal_4362, Sama_3640, Sputw3181_4049, Swoo_4893, Spea_4235, Ssed_4482, Shal_4286)
- glmS (Glucosamine--fructose-6-phosphate aminotransferase [isomerizing] (EC 2.6.1.16)): 16 of 16 genomes (Shewmr4_3920, Shewmr7_4012, Shewana3_4125, SO_4741, swp_5148, Sden_3743, Sfri_4040, Sputcn32_3951, Shew_3839, Sbal_4361, Sama_3639, Sputw3181_4048, Swoo_4892, Spea_4234, Ssed_4481, Shal_4285)

Biological process: Lipopolysaccharide biosynthesis
Effector: Glucosamine-6-phosphate
Regulator family: DeoR
